# SPANXN2
Organism: Homo sapiens
Identifier: Q5MJ10
Protein name: Sperm protein associated with the nucleus on the X chromosome N2

Regulation collected from pathway and interaction resources:
Binding partners, no direction known: CAVIN1 [HINT, HuRI, IntAct; PMID 33961781, 32296183]

Intercellular roles and location: intracellular